EC 2.4.1.261: dolichyl-P-Man:Man8GlcNAc2-PP-dolichol alpha-1,2-mannosyltransferase (BRENDA)
Reaction: dolichyl beta-D-mannosyl phosphate + D-Man-alpha-(1->2)-D-Man-alpha-(1->2)-D-Man-alpha-(1->3)-[D-Man-alpha-(1->2)-D-Man-alpha-(1->3)-[D-Man-alpha-(1->6)]-D-Man-alpha-(1->6)]-D-Man-beta-(1->4)-D-GlcNAc-beta-(1->4)-D-GlcNAc-diphosphodolichol = D-Man-alpha-(1->2)-D-Man-alpha-(1->2)-D-Man-alpha-(1->3)-[D-Man-alpha-(1->2)-D-Man-alpha-(1->3)-[D-Man-alpha-(1->2)-D-Man-alpha-(1->6)]-D-Man-alpha-(1->6)]-D-Man-beta-(1->4)-D-GlcNAc-beta-(1->4)-D-GlcNAc-diphosphodolichol + dolichyl phosphate
Class: Transferases > Glycosyltransferases > Hexosyltransferases
Synonyms: ALG9, ALG9 alpha1,2 mannosyltransferase, ALG9 mannosyltransferase, dolichylphosphomannose-dependent ALG9 mannosyltransferase, EBS3
KEGG pathways: N-Glycan biosynthesis; Various types of N-glycan biosynthesis
MetaCyc pathways: protein N-glycosylation initial phase (eukaryotic)
BRENDA pathways: dolichyl-diphosphooligosaccharide biosynthesis

Protein:
- Saccharomyces cerevisiae [Frank 2005]
- ALG9 (Q9FZ49); Arabidopsis thaliana [Hong 2012]
- ALG9 (Q9H6U8); Homo sapiens [Frank 2004, Weinstein 2005, Tham 2016a, Tham 2016b, Besse 2019, AlSubhi 2016, Davis 2017]
- ALG9 (Q9H6U8) (ALG9-defective (CDG-IL) patient); Homo sapiens [Vleugels 2009]

Natural substrates and products:
- dolichyl beta-D-mannosyl phosphate + D-Man-alpha-(1->2)-D-Man-alpha-(1->2)-D-Man-alpha-(1->3)-[D-Man-alpha-(1->2)-D-Man-alpha-(1->3)-[D-Man-alpha-(1->6)]-D-Man-alpha-(1->6)]-D-Man-beta-(1->4)-D-GlcNAc-beta-(1->4)-D-GlcNAc-diphosphodolichol -> D-Man-alpha-(1->2)-D-Man-alpha-(1->2)-D-Man-alpha-(1->3)-[D-Man-alpha-(1->2)-D-Man-alpha-(1->3)-[D-Man-alpha-(1->2)-D-Man-alpha-(1->6)]-D-Man-alpha-(1->6)]-D-Man-beta-(1->4)-D-GlcNAc-beta-(1->4)-D-GlcNAc-diphosphodolichol + dolichyl phosphate; Homo sapiens [Frank 2004, Vleugels 2009]
- dolichyl beta-D-mannosyl phosphate + D-Man-alpha-(1->2)-D-Man-alpha-(1->2)-D-Man-alpha-(1->3)-[D-Man-alpha-(1->2)-D-Man-alpha-(1->3)-[D-Man-alpha-(1->6)]-D-Man-alpha-(1->6)]-D-Man-beta-(1->4)-D-GlcNAc-beta-(1->4)-D-GlcNAc-diphosphodolichol -> D-Man-alpha-(1->2)-D-Man-alpha-(1->2)-D-Man-alpha-(1->3)-[D-Man-alpha-(1->2)-D-Man-alpha-(1->3)-[D-Man-alpha-(1->2)-D-Man-alpha-(1->6)]-D-Man-alpha-(1->6)]-D-Man-beta-(1->4)-D-GlcNAc-beta-(1->4)-D-GlcNAc-diphosphodolichol + dolichyl phosphate (Alg9p is involved in addition of both the seventh mannose to the B-arm as well as the ninth mannose to the C-arm of the lipid-linked oligosaccharide); Saccharomyces cerevisiae [Frank 2005]

Function:
- malfunction (an ALG9-defective (congenital disorders of glycosylation type IL) patient who is homozygous for the p.Y286C (c.860A>G) mutation. This patient presents with psychomotor retardation, axial hypotonia, epilepsy, failure to thrive, inverted nipples, hepatomegaly, and pericardial effusion. Due to the ALG9 deficiency, the cells of this patient accumulated the lipid-linked oligosaccharides Man6GlcNAc2-PP-dolichol and Man8GlcNAc2-PP-dolichol. Lipid-linked Man6GlcNAc2 and Man8GlcNAc2 are transferred onto proteins with the same efficiency. In addition, glycoproteins bearing these Man6GlcNAc2 and Man8GlcNAc2 structures efficiently enter in the glucosylation/deglucosylation cycle of the quality control system to assist in protein folding. In comparison with control cells, patients cells degrade misfolded glycoproteins at an increasing rate. The Man8GlcNAc2 isomer C on the patients glycoproteins is found to promote the degradation of misfolded glycoproteins); Homo sapiens [Vleugels 2009]
- malfunction (congenital disorders of glycosylation, a deficiency of the ALG9 alpha1,2 mannosyltransferase enzyme, causes an accumulation of lipid-linked-GlcNAc2Man6 and -GlcNAc2Man8 structures, which is paralleled by the transfer of incomplete oligosaccharide precursors to protein. A homozygous point-mutation E523K is detected in the ALG9 gene. The ALG9 defect found in the patient with congenital disorders of glycosylation, who presents with developmental delay, hypotonia, seizures, and hepatomegaly, shows that efficient lipid-linked oligosaccharide synthesis is required for proper human development and physiology); Homo sapiens [Frank 2004]
- physiological function (inactivation of Alg9 results in impaired maturation and defective glycosylation of polycystin-1); Homo sapiens [Besse 2019]

Localisation:
- endoplasmic reticulum (lumen-oriented glycosyltransferase); Saccharomyces cerevisiae [Frank 2005]

Source tissue:
- fibroblast; Homo sapiens [Weinstein 2005]
- fibroblast (primary fibloblast); Homo sapiens [Vleugels 2009]

Variants:
- E523K (the ALG9 defect defines a form of congenital disorders of glycosylation named CDG-IL. The patient with this ALG9 defect, who presents with developmental delay, hypotonia, seizures, and hepatomegaly); Homo sapiens [Frank 2004]
- R100W (residue R100 is located near the end of the largest luminal loop between the first two predicted transmembrane segments and is absolutely conserved in all known ALG9 enzymes. Mutation suppresses a dwarf mutant, bri1-9, the phenotypes of which are caused by endoplasmic reticulum retention and endoplasmic reticulum-associated degradation of a brassinosteroid receptor, BRASSINOSTEROID-INSENSITIVE 1, BR1. The mutation prevents the Glc3Man9GlcNAc2 assembly and inhibits the endoplasmic reticulum-associated degradation of bri1-9. Overexpression of EBS4 in the R100W bri1-9 mutant, which encodes the Arabidopsis ortholog of the yeast ALG12 catalyzing the ER luminal alpha1,6 Man addition, adds an alpha1,6 Man to the truncated N-glycan precursor accumulated in R100W bri1-9, promotes the bri1-9 endoplasmic reticulum-associated degradation, and neutralizes the R100W suppressor phenotype); Arabidopsis thaliana [Hong 2012]
- Y286C (patient, who is homozygous for the ALG9 mutation p.Y286C, deleterious effect Y286C on the ALG9 function. Compared the complementation efficiency of the wild-type and mutant ALG9 cDNA in yeast cells deficient for alg9. In an assay, the growth efficiency of the transformed yeast double mutant alg9 wbp1-2 is tested. Deficiency in lipid-linked oligosaccharide biosynthesis (alg9) in combination with reduced oligosaccharyltransferase activity (wbp1-2) results in a temperature-sensitive phenotype at 30°C. At this restrictive temperature, both the normal and mutant ALG9 cDNAs are able to restore growth. The HsALG9 transformants perform similar to the yeast alg9. The complementation with the mutant construct (HsALG9 (Y286C)) is less efficient, resulting is a reduced growth restoration. This difference becomes more prominent when the transformants are grown at 32°C. The hypoglycosylation of the alg9 yeast strain is reflected in the presence of CPY glycoforms lacking one or two N-linked oligosacharides. The human ALG9 cDNA complements the yeast mutation partially, as shown by the improved glycosylation of CPY. The complementation efficiency of the HsALG9 (Y286C) is less efficient and almost comparable to the empty vector); Homo sapiens [Weinstein 2005]

Cloning:
- cloning of human ALG9 (Y286C) cDNA into a yeast expression vector; Homo sapiens [Weinstein 2005]

Application:
- medicine (ALG9 homozygous splice variant NM_024740.2: c.1173+2T4A causes skipping of exon 10, leading to shorter RNA and resulting in an increase in monoglycosylated transferrin. Patients show a lethal skeletal dysplasia with visceral malformations as the most severe phenotype, i.e. Gillessen-Kaesbach-Nishimura skeletal dysplasia); Homo sapiens [Tham 2016b]
- medicine (homozygous splice variant NM_024740.2: c.1173+2T4A in the ALG9 gene causes rare lethal autosomal recessive Gillessen-Kaesbach-Nishimura skeletal dysplasia. Skipping of exon 10 leads to shorter RNA and results in an increase in monoglycosylated transferrin); Homo sapiens [Tham 2016a]
- medicine (in a patient with homozygous mutation in ALG9, c.860A > G, i.e. Y287C, prenatally, dysmorphic features, numerous renal cysts and minor cardiac malformations were detected. Postnatally, dysmorphic features include shallow orbits, micrognathia, hypoplastic nipples, talipes equinovarus, lipodystrophy and cutis marmorata); Homo sapiens [Davis 2017]
- medicine (inactivation of Alg9 results in impaired maturation and defective glycosylation of polycystin-1. Seven of eight (88%) cases selected have at least four kidney cysts, compared with none in matched controls); Homo sapiens [Besse 2019]
- medicine (patients with ALG9-congenital disorder of glycosylation present with drug-resistant infantile epilepsy, hypotonia, dysmorphic features, failure to thrive, global developmental disability, and skeletal dysplasia. One patient presented with nonimmune hydrops fetalis, showing global atrophy with delayed myelination caused by homozygous mutation c.1075G>A, i.e. E359K); Homo sapiens [AlSubhi 2016]

Names used:
- ALG9; Homo sapiens, Arabidopsis thaliana [Frank 2004, Weinstein 2005, Vleugels 2009, Hong 2012, Tham 2016a, Tham 2016b]
- ALG9 alpha1,2 mannosyltransferase; Homo sapiens [Weinstein 2005]
- ALG9 mannosyltransferase; Saccharomyces cerevisiae [Frank 2005]
- dolichylphosphomannose-dependent ALG9 mannosyltransferase; Saccharomyces cerevisiae [Frank 2005]
- EBS3; Arabidopsis thaliana [Hong 2012]

References:
[Frank 2004] Frank, C.G.; Grubenmann, C.E.; Eyaid, W.; Berger, E.G.; Aebi, M.; Hennet, T. Identification and functional analysis of a defect in the human ALG9 gene: definition of congenital disorder of glycosylation type IL (2004), Am. J. Hum. Genet., 75, 146-150.
[Weinstein 2005] Weinstein, M.; Schollen, E.; Matthijs, G.; Neupert, C.; Hennet, T.; Grubenmann, C.E.; Frank, C.G.; Aebi, M.; Clarke, J.T.; Griffiths, A.; Seargeant, L.; Poplawski N. CDG-IL: an infant with a novel mutation in the ALG9 gene and additional phenotypic features (2005), Am. J. Med. Genet. A, 136, 194-197.
[Frank 2005] Frank, C.G.; Aebi, M. ALG9 mannosyltransferase is involved in two different steps of lipid-linked oligosaccharide biosynthesis (2005), Glycobiology, 15, 1156-1163.
[Vleugels 2009] Vleugels, W.; Keldermans, L.; Jaeken, J.; Butters, T.D.; Michalski, J.C.; Matthijs, G.; Foulquier, F. Quality control of glycoproteins bearing truncated glycans in an ALG9-defective (CDG-IL) patient (2009), Glycobiology, 19, 910-917.
[Hong 2012] Hong, Z.; Kajiura, H.; Su, W.; Jin, H.; Kimura, A.; Fujiyama, K.; Li, J. Evolutionarily conserved glycan signal to degrade aberrant brassinosteroid receptors in Arabidopsis (2012), Proc. Natl. Acad. Sci. USA, 109, 11437-11442.
[Tham 2016a] Tham, E.; Eklund, E.A.; Hammarsjoe, A.; Bengtson, P.; Geiberger, S.; Lagerstedt-Robinson, K.; Malmgren, H.; Nilsson, D.; Grigelionis, G.; Conner, P.; Lindgren, P.; Lindstrand, A.; Wedell, A.; Albage, M.; Zielinska, K.; Nordgren, A.; Papadogiannakis, N.; Nishimura, G.; Grigelioniene, G. A novel phenotype in N-glycosylation disorders: Gillessen-Kaesbach-Nishimura skeletal dysplasia due to pathogenic variants in ALG9 (2016), Eur. J. Hum. Genet., 24, 198-207.
[Tham 2016b] Tham, E.; Eklund, E.; Hammarsjoe, A.; Bengtson, P.; Geiberger, S.; Lagerstedt-Robinson, K.; Malmgren, H.; Nilsson, D.; Grigelionis, G.; Conner, P.; Lindgren, P.; Lindstrand, A.; Wedell, A.; Albage, M.; Zielinska, K.; Nordgren, A.; Papadogiannakis, N.; Nishimura, G.; Grigelioniene, G. A novel phenotype in N-glycosylation disorders Gillessen-Kaesbach-Nishimura skeletal dysplasia due to pathogenic variants in ALG9 (2016), Eur. J. Hum. Genet., 24, 198-207 .
[Besse 2019] Besse, W.; Chang, A.; Luo, J.; Triffo, W.; Moore, B.; Gulati, A.; Hartzel, D.; Mane, S.; Torres, V.; Somlo, S.; Mirshahi, T. ALg9 mutation carriers develop kidney and liver cysts (2019), J. Am. Soc. Nephrol., 30, 2091-2102 .
[AlSubhi 2016] AlSubhi, S.; AlHashem, A.; AlAzami, A.; Tlili, K.; AlShahwan, S.; Lefeber, D.; Alkuraya, F.; Tabarki, B. Further delineation of the ALG9-CDG phenotype (2016), JIMD Rep., 27, 107-112 .
[Davis 2017] Davis, K.; Webster, D.; Smith, C.; Jackson, S.; Sinasac, D.; Seargeant, L.; Wei, X.; Ferreira, P.; Midgley, J.; Foster, Y.; Li, X.; He, M.; Al-Hertani, W. ALG9-CDG New clinical case and review of the literature (2017), Mol. Genet. Metab. Rep., 13, 55-63 .